CSNK1E (casein kinase 1, epsilon)
Signalling relations curated in SPIKE. Organism: Homo sapiens.

Member of: CK1 (family); CSNK1 (family)
Upstream: CTNND1 activates (+) CSNK1E by physical interaction [Casagolda 2010, PMID 20940130]
Upstream: ANKRD6 activates (+) CSNK1E by physical interaction [Schwarz-Romond 2002, PMID 12183362]
Downstream: CSNK1E activates (+) CTNND1 by phosphorylation [Casagolda 2010, PMID 20940130]
Downstream: CSNK1E inhibits (-) CDH1 by phosphorylation [Casagolda 2010, PMID 20940130]
Downstream: CSNK1E inhibits (-) DVL1 by phosphorylation [Bernatik 2011, PMID 21285348] [Witte 2010, PMID 20215527]
Downstream: CSNK1E activates (+) DVL1 by phosphorylation [Cong 2004, PMID 14966280] [Bernatik 2011, PMID 21285348]
Downstream: CSNK1E inhibits (-) PER2 by phosphorylation [Mignot 2007, PMID 17218251]
Downstream: CSNK1E activates (+) DVL by phosphorylation. Drosophila [Cong 2004, PMID 14966280]
Downstream: CSNK1E inhibits (-) CDC25A by phosphorylation [Piao 2011, PMID 21252624]
Interacts with: DACT3 (IP) [PMID 21718540]; DACT2 (IP) [PMID 21718540]; DACTs (IP) [PMID 21718540]; CRY1 (IP) [PMID 16189514]; TP53 (IP) [PMID 16713569]; DACT1 (IP) [PMID 21718540]; PER3 (IP) [PMID 16189514]; PER2 (Y2H) [PMID 17145710]; APC (Y2H) [PMID 17145710]; CCNA1 (Y2H) [PMID 17145710]; AXIN1 [PMID 10535959]; DVL1 [PMID 14966280]; DVL3 [PMID 10535959]; DVL2 (IP) [PMID 16189514, 16713569]; MCC (Y2H) [PMID 17145710, 17353931]; RAD54B (IP) [PMID 16189514]; PRKD2 [PMID 17962809]; PER1 (IP) [PMID 16189514]; OCLN [PMID 16616143]; ANKRD6 [PMID 12183362]; BMAL1 [PMID 11875063]; YWHAH [PMID 19860830]